# TEAD4 (TEA domain transcription factor 4)

Organism: Homo sapiens
Source: OmniPath curated transcription factor targets

Targets, with the resources that list them (2):
- CCN2 (cellular communication network factor 2): CollecTRI, DoRothEA, ExTRI, HOCOMOCO, KEGG, NTNU.Curated, SIGNOR; PMID 21701496, 22329991, 33358571
- VEGFA (vascular endothelial growth factor A): CollecTRI, DoRothEA, ExTRI, GEREDB, NTNU.Curated, TRRUST; PMID 15073166, 20702774, 22761647
